Organism: Leptospira biflexa serovar Patoc (strain Patoc 1 / Ames)

Sub-pathway: L-valine from pyruvate
Step 2 of 4: Ketol-acid reductoisomerase (NADP(+)), gene ilvC (LBF_0685), UniProt B0SCQ5, EC 1.1.1.86
  (2R)-2,3-dihydroxy-3-methylbutanoate + NADP(+) = (2S)-2-acetolactate + NADPH + H(+) [RHEA:22068]
  (2R,3R)-2,3-dihydroxy-3-methylpentanoate + NADP(+) = (S)-2-ethyl-2-hydroxy-3-oxobutanoate + NADPH + H(+) [RHEA:13493]
  Cofactors: Mg(2+)
  Function: Involved in the biosynthesis of branched-chain amino acids (BCAA). Catalyzes an alkyl-migration followed by a ketol-acid reduction of (S)-2-acetolactate (S2AL) to yield (R)-2,3-dihydroxy-isovalerate. In the isomerase reaction, S2AL is rearranged via a Mg-dependent methyl migration to produce 3-hydroxy-3-methyl-2-ketobutyrate (HMKB). In the reductase reaction, this 2-ketoacid undergoes a metal-dependent reduction by NADPH to yield (R)-2,3-dihydroxy-isovalerate.
  Evidence for the pathway: by sequence model

Pathway: L-valine biosynthesis (amino-acid biosynthesis) in Leptospira biflexa serovar Patoc (strain Patoc 1 / Ames).
